MNXR151699: Heme c ligase (chloroplast)

Reaction: Apocytochrome c (MNXM2100) + heme b (MNXM249) = Cytochrome c (MNXM731966)
Not balanced or not checked.
Compounds:
- Apocytochrome c (MNXM2100; keggC:C02248), C8H12N4O4S2*4, charge 0, SMILES [*]NC(=O)[C@H](CS)NC([*])=O.[*]NC(=O)[C@H](CS)NC([*])=O
- heme b (MNXM249; chebi:60344), C34H30FeN4O4, charge -2, SMILES C=CC1=C(C)C2=CC3=C(C=C)C(C)=C4C=C5C(C)=C(CCC(=O)[O-])C6=[N+]5[Fe-2]5(N7C(=CC1=[N+]25)C(C)=C(CCC(=O)[O-])C7=C6)N43
- Cytochrome c (MNXM731966; biggM:cytc)
EC numbers: 4.4.1.17 (holocytochrome-c synthase)

The same reaction in each source database:
- BiGG HEMELh (Heme c ligase (chloroplast)): Cytochrome c = Apocytochrome c + Protoheme C34H30FeN4O4
- BiGG HEMELm (Heme c ligase (mitochondria)): Cytochrome c = Protoheme C34H30FeN4O4 + Apocytochrome c
